Pathway figure: Canonical Wnt/Beta-catenin signaling pathway and pharmacologic pathway mediators
Paper: Wnt/β-catenin in Acute Kidney Injury and Progression to Chronic Kidney Disease. Tessa Huffstater, et al. Semin Nephrol. ;40(2):126-137. PMC7172007, F1
Candidate Homo sapiens genes, from OCR of the figure and alias matching: SFRP4, LRP6, LRP5, APC, CTNNB1, GSK3B
Candidate Mus musculus genes, from OCR of the figure and alias matching: Dkk1, Sfrp4, Lrp6, Lrp5, Dkk2, Apc, Ctnnb1, Gsk3b

Caption: Wnt ligands bind online but to Frizzled and LRP5/6 leading to Dsh recruitment of the β-catenin destruction complex, including GSK3-β, Axin, and APC. This prevents the degradation of β-catenin, allowing for cytosolic accumulation and nuclear translocation. In the nucleus, β-catenin and CBP form a complex to displace Groucho and bind to TCF, activating transcription of TCF family target genes. Early pathway inhibitors include C59 which prevents secretion of Wnt ligands; Klotho binds to and sequesters Wnt ligands; DKK-1 binds to LRP5/6 to prevent Wnt binding; sFRP4 binds Wnt and Frizzled to disrupt signaling; and DKK-2 binds to LRP5/6 to enhance binding of Wnt. Several pharmacologic agents alter the activity of components of the destruction complex, including lithium and TDZD-8, which inhibit the activity of GSK3-β and GSK-3, respectively, and prevents β-catenin degradation. Pyrvinium prevents Axin degradation and XAV939, a tankyrase inhibitor, stabilizes cytosolic Axin with both compounds leading to enhanced β-catenin degradation, . ICG–001 binds to CBP and reduces β-catenin interactions with TCF, thus blocking β-catenin/TCF-dependent target gene expression. This figure was created with Biorender.com. Abbreviations: LRP5/6, low density lipoprotein (LDL) receptor related protein 5/6; Dsh, disheveled; GSK3-β, glycogen synthase kinase 3-β; APC, adenomatosis polyposis coli; CBP, cAMP response element-binding (CREB) binding protein; TCF, T-cell factor; DKK-1, Dickkopf-1; sFRP4, secreted Frizzled-related protein 4; DKK2, Dickkopf-2; TDZD-8, thiadiazolidinone 8; CK1, casein kinase 1.
